tRNA pseudouridine(38/39) synthase
Rhea reaction RHEA:42564

Enzyme classification: EC 5.4.99.45, tRNA pseudouridine(38/39) synthase
Equation: uridine(38/39) in tRNA = pseudouridine(38/39) in tRNA
Left side:
- uridine(38/39) in tRNA: GENERIC:10117; reactive part UMP residue (CHEBI:65315, position 38); reactive part UMP residue (CHEBI:65315, position 39)
Right side:
- pseudouridine(38/39) in tRNA: GENERIC:10118; reactive part psi-uridine residue (CHEBI:65314, position 38); reactive part psi-uridine residue (CHEBI:65314, position 39)
Reaction SMILES (left to right): *O[C@H]1[C@@H](O)[C@H](N2C=CC(=O)NC2=O)O[C@@H]1COP(*)(=O)[O-].*O[C@H]1[C@@H](O)[C@H](N2C=CC(=O)NC2=O)O[C@@H]1COP(*)(=O)[O-]>>*O[C@H]1[C@@H](O)[C@H](C2=CNC(=O)NC2=O)O[C@@H]1COP(*)(=O)[O-].*O[C@H]1[C@@H](O)[C@H](C2=CNC(=O)NC2=O)O[C@@H]1COP(*)(=O)[O-]
Status: approved, chemically balanced.
Gene Ontology function: GO:0160154 tRNA pseudouridine(38/39) synthase activity
Cross-references: MetaCyc RXN-12727
Specific form of: a uridine in tRNA = a pseudouridine in tRNA (RHEA:54572)

Enzymes curated in Swiss-Prot (4 proteins, 4 organisms):
- Homo sapiens (Human): PUS3, tRNA pseudouridine(38/39) synthase (Q9BZE2; experimental; PMID:27055666)
- Mus musculus (Mouse): Pus3, tRNA pseudouridine(38/39) synthase (Q9JI38; experimental; PMID:11027153)
- Saccharomyces cerevisiae (strain ATCC 204508 / S288c) (Baker's yeast): DEG1, tRNA pseudouridine(38/39) synthase (P31115; experimental; PMID:9430663)
- Bos taurus (Bovine): PUS3, tRNA pseudouridine(38/39) synthase (Q3SX07; by similarity)

Literature: PMID:11027153, PMID:9430663
